beta-L-Rha-(1->4)-alpha-D-GlcNAc-(1->P->6)-alpha-D-Glc-(1->2)-beta-D-Glc-(1->3)-alpha-D-GlcNAc-PP-Und (cpd47321) in ModelSEED biochemistry

formula C89H146N2O34P3, charge -3, mass 1881.047; SMILES CC(=O)N[C@H]1[C@@H](OP(=O)([O-])OC[C@H]2O[C@H](O[C@H]3[C@H](O[C@H]4[C@H](O)[C@@H](CO)O[C@H](OP(=O)([O-])OP(=O)([O-])OC/C=C(/C)CC/C=C(/C)CC/C=C(/C)CC/C=C(/C)CC/C=C(/C)CC/C=C(/C)CC/C=C(/C)CC/C=C(/C)CC/C=C(\C)CC/C=C(\C)CCC=C(C)C)[C@@H]4NC(C)=O)O[C@H](CO)[C@@H](O)[C@@H]3O)[C@H](O)[C@@H](O)[C@@H]2O)O[C@H](CO)[C@@H](O[C@H]2O[C@@H](C)[C@H](O)[C@@H](O)[C@H]2O)[C@@H]1O; InChIKey XXBSSPXQTDEAEC-NUGVTTRISA-K

MetaCyc CPD-24123

Formed in:
- H+ [outside] + beta-L-Rha-(1->4)-alpha-D-GlcNAc-(1->P->6)-alpha-D-Glc-(1->2)-beta-D-Glc-(1->3)-alpha-D-GlcNAc-PP-Und [inside] <=> H+ [inside] + beta-L-Rha-(1->4)-alpha-D-GlcNAc-(1->P->6)-alpha-D-Glc-(1->2)-beta-D-Glc-(1->3)-alpha-D-GlcNAc-PP-Und [outside] (rxn59365)
- dTDP-rhamnose + alpha-D-GlcNAc-(1->P->6)-alpha-D-Glc-(1->2)-beta-D-Glc-(1->3)-alpha-D-GlcNAc-PP-Und <=> H+ + dTDP + beta-L-Rha-(1->4)-alpha-D-GlcNAc-(1->P->6)-alpha-D-Glc-(1->2)-beta-D-Glc-(1->3)-alpha-D-GlcNAc-PP-Und (rxn60155)
Consumed in:
- 2 beta-L-Rha-(1->4)-alpha-D-GlcNAc-(1->P->6)-alpha-D-Glc-(1->2)-beta-D-Glc-(1->3)-alpha-D-GlcNAc-PP-Und <=> H+ + Bactoprenyl diphosphate + Escherichia coli serotype O:152 O antigen (rxn57203)